A KEGG ortholog group

Reactions catalysed:
  2-Hydroxy-6-oxocyclohexane-1-carbonyl-CoA + H2O <=> 3-Hydroxypimeloyl-CoA (R05593)
  6-Oxocyclohex-1-ene-1-carbonyl-CoA + 2 H2O <=> 3-Hydroxypimeloyl-CoA (R05594)
  6-Oxocyclohex-1-ene-1-carbonyl-CoA + H2O <=> 2-Hydroxy-6-oxocyclohexane-1-carbonyl-CoA (R10696)

Pathways:
  Benzoate degradation (map00362)
  Metabolic pathways (map01100)
  Microbial metabolism in diverse environments (map01120)
  Degradation of aromatic compounds (map01220)

Modules:
  Benzoyl-CoA degradation, benzoyl-CoA => 3-hydroxypimeloyl-CoA (M00541)

Functional classification:
  Enzymes > 3. Hydrolases > 3.7  Acting on carbon-carbon bonds > 3.7.1  In ketonic substances > 3.7.1.21  6-oxocyclohex-1-ene-1-carbonyl-CoA hydratase

The ortholog described above: 6-oxocyclohex-1-ene-carbonyl-CoA hydrolase
KEGG ortholog K07539
Symbol: oah
EC: 3.7.1.21

References:
  Laempe D et al. 6-Hydroxycyclohex-1-ene-1-carbonyl-CoA dehydrogenase and 6-oxocyclohex-1-ene-1-carbonyl-CoA hydrolase, enzymes of the benzoyl-CoA pathway of anaerobic aromatic metabolism in the denitrifying bacterium Thauera aromatica. Eur J Biochem 263:420-9 (1999) doi:10.1046/j.1432-1327.1999.00504.x
  Kuntze K et al. 6-Oxocyclohex-1-ene-1-carbonyl-coenzyme A hydrolases from obligately anaerobic bacteria: characterization and identification of its gene as a functional marker for aromatic compounds degrading anaerobes. Environ Microbiol 10:1547-56 (2008) doi:10.1111/j.1462-2920.2008.01570.x
